MGME1: pathway-derived functional interactions
Reactome functional interaction network. Organism: Homo sapiens.

- MGME1 is acted on by [expression control] IRF3, MYC.